Reaction: ATP:[acetyl-CoA carboxylase] phosphotransferase
KEGG reaction R03272

[Equation]
ATP + [Acetyl-CoA carboxylase] <=> ADP + [Acetyl-CoA carboxylase] phosphate

[Substrate-product pairs]
ATP / ADP (RC00002)
[Acetyl-CoA carboxylase] / [Acetyl-CoA carboxylase] phosphate (RC00017)

[Cross-references]
RHEA: 20336
